# SRSF1
Type: protein
Organism: Homo sapiens
Identifier: Q07955
Protein name: Serine/arginine-rich splicing factor 1

Curated causal relations that act on it:
SRP54 (Signal recognition particle subunit SRP54) up-regulates the activity of SRSF1 by binding.
  Evidence (PMID 8816452; in vitro): We have now demonstrated that p54 interacts not only with SC35 and ASF/SF2 but also with U2AF. Pairwise interactions between p54 and other RS domain-containing spliceosomal proteins in comparison with SC35 and ASF/SF2 as detected by the yeast two-hybrid interaction assay. . It is conceivable that p54 can mediate 59 and 39 splice site interaction by interacting directly with U2AF65 associated with the 39 splice site and at the same time interact with other SR proteins, such as ASF/SF2 and SC35, which in turn interact with U1-70K. In this scenario, p54 is different from SC35 or ASF/SF2 in that it cannot directly interact with the 59 component (U1-70K) but can interact with the protein associated with the 39 splice site (U2AF65).

CDK11B (Cyclin-dependent kinase 11B) up-regulates the activity of SRSF1 by phosphorylation.
  Evidence (PMID 25529026; Homo sapiens): In comparison, CLK1 expression leads to speckle dissolution and diffuse GFP-SRSF1 localization in the nucleus. We showed that CLK1 phosphorylates SRSF1 at approximately 18 sites inducing a gel shift from 35 to about 38 kDa on SDS-PAGE (XREF_FIG, upper panel).

CLK1 (Dual specificity protein kinase CLK1) up-regulates the activity of SRSF1 by phosphorylation.
  Evidence (PMID 23707382; Homo sapiens): In a previous study, we showed that CLK1 phosphorylates SRSF1 to a greater extent than SRPK1, inducing a hyper-phosphorylated state that can be readily detected by a gel shift on SDS-PAGE. xref In xref , the phosphorylation of SRSF1 in single turnover experiments using SRPK1 and CLK1 is shown. Unlike SRPK1, CLK1 induces a unique structural form of SRSF1 observed by SDS-PAGE that is exclusively the result of Ser-Pro rather than Arg-Ser phosphorylation.
  Evidence (PMID 8617202; in vitro): In vitro, Clk/Sty efficiently phosphorylated the SR family member ASF/SF2 on serine residues located within its serine/arginine-rich region (the RS domain). Overexpression of the active Clk/Sty kinase caused a redistribution of SR proteins within the nucleus. These results suggest that Clk/Sty kinase directly regulates the activity and compartmentalization of SR splicing factors.

CLK2 (Dual specificity protein kinase CLK2) up-regulates the activity of SRSF1 by phosphorylation.
  Evidence (PMID 8617202; in vitro): In vitro, Clk/Sty efficiently phosphorylated the SR family member ASF/SF2 on serine residues located within its serine/arginine-rich region (the RS domain). Overexpression of the active Clk/Sty kinase caused a redistribution of SR proteins within the nucleus. These results suggest that Clk/Sty kinase directly regulates the activity and compartmentalization of SR splicing factors.

CLK3 (Dual specificity protein kinase CLK3) up-regulates the activity of SRSF1 by phosphorylation.
  Evidence (PMID 8617202; in vitro): In vitro, Clk/Sty efficiently phosphorylated the SR family member ASF/SF2 on serine residues located within its serine/arginine-rich region (the RS domain). Overexpression of the active Clk/Sty kinase caused a redistribution of SR proteins within the nucleus. These results suggest that Clk/Sty kinase directly regulates the activity and compartmentalization of SR splicing factors.

CLK4 (Dual specificity protein kinase CLK4) up-regulates the activity of SRSF1 by phosphorylation.
  Evidence (PMID 8617202; in vitro): In vitro, Clk/Sty efficiently phosphorylated the SR family member ASF/SF2 on serine residues located within its serine/arginine-rich region (the RS domain). Overexpression of the active Clk/Sty kinase caused a redistribution of SR proteins within the nucleus. These results suggest that Clk/Sty kinase directly regulates the activity and compartmentalization of SR splicing factors.

PRKACA (cAMP-dependent protein kinase catalytic subunit alpha) up-regulates SRSF1 by phosphorylation at Ser119 (YGPPSRRsENRVVVS).
  Evidence (PMID 22393468; Homo sapiens): Here, we show that pka phosphorylates srsf1 on serine 119 in vitro. Phosphorylation of srsf1 on this site enhanced the rna binding capacity of srsf1 in vivo

SRPK1 (SRSF protein kinase 1) up-regulates SRSF1 by phosphorylation.
  Evidence (PMID 10196197; Homo sapiens, HeLa cell): These results suggest that the formation of complexes between sf2/asf and srpks, which is influenced by the phosphorylation state of sf2/asf, may have regulatory roles in the assembly and localization of this splicing factor.

SRPK2 (SRSF protein kinase 2) up-regulates the activity of SRSF1 by phosphorylation.
  Evidence (PMID 33602301; Homo sapiens): In contrast, SRPK1 or SRPK2 overexpression upregulated the phosphorylation and nucleus accumulation of SRSF1. Therefore, SRPK1 and SRPK2 may directly phosphorylate SRSF1 and promote it nucleus translocation, subsequently modulate MKNK2 alternative splicing.

IRAK2 (Interleukin-1 receptor-associated kinase-like 2) down-regulates the activity of SRSF1 by phosphorylation.
  Evidence (PMID 28990926; Homo sapiens): IRAK2 phosphorylates SRSF1 and thereby reduces SRSF1 binding to the target mRNAs.

NEK2 (Serine/threonine-protein kinase Nek2) down-regulates the activity of SRSF1 by phosphorylation.
  Evidence (PMID 24369428; Homo sapiens): First, NEK2 interacts with and phosphorylates SRSF1.

DYRK1A (Dual specificity tyrosine-phosphorylation-regulated kinase 1A) acts, with unknown effect, on SRSF1 by phosphorylation at Ser238 (SRGSPRYsPRHSRSR).
  Evidence (PMID 18658135; Homo sapiens, brain): Here, we demonstrate that dyrk1a, a kinase encoded by a gene in the ds critical region, phosphorylates alternative splicing factor (asf) at ser-227, ser-234, and ser-238, driving it into nuclear speckles and preventing it from facilitating tau exon 10 inclusion.